Caption: The central role of mTOR in integrating nutrient signals that influence aging and longevity. Schematic representation of the mTOR signaling pathway integrating nutrient, pharmacological, and microbiota-derived signals in the regulation of cellular metabolism, autophagy, and aging. Nutrient availability (e.g., glucose and amino acids) activates upstream pathways such as PI3K/AKT, leading to activation of mTOR complex 1 (mTORC1), which promotes protein synthesis and cell growth while inhibiting Autophagy. Energy stress activates AMPK, which inhibits mTORC1 and promotes autophagy and metabolic adaptation. Pharmacological agents, including Metformin and Rapamycin, suppress mTOR signaling directly or via AMPK activation, whereas Resveratrol and NAD+ precursors enhance sirtuin activity, further modulating metabolic and stress-response pathways. Microbiota-derived metabolites, such as short-chain fatty acids and polyamines (e.g., spermidine), influence host signaling by activating AMPK and sirtuin pathways, thereby inhibiting mTORC1 and enhancing autophagy. Collectively, these interactions reduce oxidative stress and inflammation, improve cellular stress resistance, and contribute to the regulation of aging and longevity. Downstream effects include modulation of oxidative stress, inflammation, and age-associated cardiovascular and metabolic dysfunction
Paper: Gut microbiota-epigenetic interactions in systemic aging: mechanistic drivers for endocrine and reproductive network remodeling and therapeutic modulation. Christopher Birigwa, et al. Front Aging. 2026 Jun 01;7(NA). PMC13265574, F5
Pathway figure: Central role of mTOR in integrating nutrient signals that influence aging and longevity
